RBP5 (retinol binding protein 5, cellular)
Signalling relations curated in SPIKE. Organism: Homo sapiens.

- Interacts with: DLG3 (Y2H) [PMID 16169070]